Homology Directed Repair

Organism: Homo sapiens
Source: Reactome R-HSA-5693538; GO: double-strand break repair via homologous recombination (GO:0000724)

Homology directed repair (HDR) of DNA double strand breaks (DSBs) requires resection of DNA DSB ends. Resection creates 3'-ssDNA overhangs which then anneal with a homologous DNA sequence. This homologous sequence can then be used as a template for DNA repair synthesis that bridges the DSB. HDR preferably occurs through the error-free homologous recombination repair (HRR), but can also occur through the error-prone single strand annealing (SSA), or the least accurate microhomology-mediated end joining (MMEJ).
HRR and SSA share the initial steps that involve ATM signaling, formation of the so-called ionizing radiation-induced foci (IRIF), extensive resection of DNA DSB ends and activation of ATR signaling. In homologous recombination, 3'-ssDNA overhangs anneal with complementary sister chromatid strands. In SSA, 3'-ssDNA overhangs anneal with each other through homologous direct repeats contained in each overhang, resulting in deletions of one of the repeats and the DNA sequence in between the repeats during DNA repair synthesis.
Contrary to HRR and SSA, which both involve annealing of long stretches of highly homologous DNA sequences, MMEJ entails annealing of short regions of two 3'-ssDNA overhangs (up to 20 nucleotides) and is therefore more promiscuous and more likely to join unrelated DNA molecules. The error rate of MMEJ is additionally increased by the low fidelity of the DNA polymerase theta (POLQ), which performs DNA repair synthesis in MMEJ.
For reviews of this topic, please refer to Khanna 2001, Thompson and Schild 2001, Thompson and Schild 2002, Thompson and Limoli 2003, Ciccia and Elledge 2010.
References, PMID: 11242102, 12427531, 20965415, 11376695

Part of: DNA Double-Strand Break Repair
Sub-pathways:
- HDR through Homologous Recombination (HRR) or Single Strand Annealing (SSA)
- HDR through MMEJ (alt-NHEJ)

Genes (sub-pathways included) (123): ABL1, ABRAXAS1, ATM, ATR, ATRIP, BABAM1, BABAM2, BARD1, BLM, BRCA1, BRCA2, BRCC3, BRIP1, CCNA1, CCNA2, CDK2, CHEK1, CLSPN, DNA2, EME1, EME2, ERCC1, ERCC4, EXO1, FEN1, FIGNL1, FIRRM, GEN1, H2AX, H2BC1, H2BC11, H2BC12, H2BC12L, H2BC13, H2BC14, H2BC15, H2BC17, H2BC21, H2BC26, H2BC3, H2BC4, H2BC5, H2BC9, H3-4, H4C1, HERC2, HUS1, KAT5, LIG1, LIG3, MDC1, MRE11, MUS81, NBN, NSD2, PALB2, PARP1, PARP2, PCNA, PIAS4, POLD1, POLD2, POLD3, POLD4, POLE, POLE2, POLE3, POLE4, POLH, POLK, POLQ, PPP4C, PPP4R2, RAD1, RAD17, RAD50, RAD51, RAD51AP1, RAD51B, RAD51C, RAD51D, RAD52, RAD9A, RAD9B, RBBP8, RFC1, RFC2, RFC3, RFC4, RFC5, RHNO1, RMI1, RMI2, RNF168, RNF4, RNF8, RPA1, RPA2, RPA3, RPS27A, RTEL1, SEM1, SIRT6, SLX1A, SLX4, SPIDR, SUMO2, TIMELESS, TIPIN, TOP3A, TOPBP1, TP53BP1, UBA52, UBB, UBC, UBE2I, UBE2N, UBE2V2, UIMC1, WRN, XRCC1, XRCC2, XRCC3